Reaction: H2O + Nalpha-(beta-1,4 acetylglucosaminyl-N-acetylmuramyl-L-alanyl-D-isoglutaminyl)-Nepsilon-(D-isoasparaginyl)L-Lys-D-Ala-D-Ala <-> D-Alanine + Nalpha-(beta-1,4-acetylglucosaminyl-N-acteylmuramyl-L-alanyl-D-isoglutaminyl)-Nepsilon-(D-isoasparaginyl)-L-lysyl-D-Ala (SABIO-RK)

Enterococcus hirae: serine-type D-Ala-D-Ala carboxypeptidase (EC 3.4.16.4).
  Nalpha-(beta-1,4 acetylglucosaminyl-N-acetylmuramyl-L-alanyl-D-isoglutaminyl)-Nepsilon-(D-isoasparaginyl)L-Lys-D-Ala-D-Ala + H2O => D-Alanine + Nalpha-(beta-1,4-acetylglucosaminyl-N-acteylmuramyl-L-alanyl-D-isoglutaminyl)-Nepsilon-(D-isoasparaginyl)-L-lysyl-D-Ala; pH 6, 37 °C; concentration(Nalpha-(beta-1,4 acetylglucosaminyl-N-acetylmuramyl-L-alanyl-D-isoglutaminyl)-Nepsilon-(D-isoasparaginyl)L-Lys-D-Ala-D-Ala) 0.003 M, Km(Nalpha-(beta-1,4 acetylglucosaminyl-N-acetylmuramyl-L-alanyl-D-isoglutaminyl)-Nepsilon-(D-isoasparaginyl)L-Lys-D-Ala-D-Ala) 0.00145 M